# ZFP36L1 (ZFP36 like 1 zinc finger CCCH-type)

Organism: Homo sapiens
Source: TRRUST v2
Content: regulatory links found by sentence-based text mining and checked by hand

Repressed targets (1):
- VEGFA (vascular endothelial growth factor A): PMID 19801654
